CYP3A4 inducer
KEGG drug group DG01635

Class:
  Metabolizing enzyme inducer
  DG02853  CYP3A/CYP3A4 inducer

Members:
  Dexamethasone
  D00292  Dexamethasone (JP19/USP/INN)  <JP/US>
  D00975  Dexamethasone sodium phosphate (JAN/USP)  <JP/US>
  D01510  Dexamethasone metasulfobenzoate sodium (JAN)  <JP>
  D01615  Dexamethasone palmitate (JAN)  <JP>
  D01632  Dexamethasone dipropionate (USAN); Dexamethasone propionate (JAN)  <JP>
  D01948  Dexamethasone valerate (JAN)  <JP>
  D02174  Dexamethasone acetate (JAN/USP)
  D02591  Dexamethasone acefurate (USAN/INN)
  D02592  Dexamethasone beloxil (USAN)
  D07073  Dexamethasone cipecilate (JAN/INN)  <JP>
  D07796  Dexamethasone 21-acetate
  D07797  Dexamethasone isonicotinate
  D07798  Dexamethasone sodium hemisulfate
  D07799  Dexamethasone 21-tebutate
  D07800  Dexamethasone 21-valerate
  D07801  Dexamethasone phenylpropionate
  D07802  Dexamethasone phosphate
  Aprepitant
  D02968  Aprepitant (JAN/USP/INN)  <JP/US>
  D10895  Fosaprepitant (INN)
  D06597  Fosaprepitant dimeglumine (USAN); Fosaprepitant meglumine (JAN)  <JP/US>
  D11208  Elafibranor (USAN)  <US>
  D02554  Rifaximin (JAN/USAN/INN)  <JP/US>
  D10003  Hemin (JAN)  <JP/US>
  Bosentan
  D07538  Bosentan (INN)
  D01227  Bosentan (USAN); Bosentan hydrate (JAN)  <JP/US>
  Rifampicin
  D00211  Rifampin (USP); Rifampicin (JP19/INN)  <JP/US>
  D08479  Rifampicin sodium
  D00879  Rifapentine (USAN/INN)  <US>
  D00896  Efavirenz (JAN/USP/INN)  <US>
  D04112  Etravirine (JAN/USAN/INN)  <US>
  D10093  Asunaprevir (JAN/USAN)
  D10882  Daclatasvir, asunaprevir and beclabuvir
  D09996  Vemurafenib (JAN/USAN/INN)  <JP/US>
  Dabrafenib
  D10064  Dabrafenib (USAN)
  D10104  Dabrafenib mesylate (USAN); Dabrafenib mesilate (JAN)  <JP/US>
  D11040  Apalutamide (JAN/INN)  <JP/US>
  Iptacopan
  D12251  Iptacopan (USAN/INN)
  D12252  Iptacopan hydrochloride (USAN); Iptacopan hydrochloride hydrate (JAN)  <JP/US>
  Fosphenytoin
  D07993  Fosphenytoin (INN)
  D02096  Fosphenytoin sodium (USP)  <US>
  D07595  Fosphenytoin sodium hydrate (JAN)  <JP>
  D00252  Carbamazepine (JP19/USP/INN)  <JP/US>
  Eslicarbazepine
  D09215  Eslicarbazepine (USAN/INN)
  D09612  Eslicarbazepine acetate (USAN)  <US>
  D01832  Modafinil (JAN/USP/INN)  <JP/US>
  Methadone
  D08195  Methadone (BAN)
  D02102  Methadone hydrochloride (JAN/USP)  <JP/US>
  D03669  Deferasirox (JAN/USAN/INN)  <JP/US>
